benzoyl-CoA degradation I (aerobic)

Organisms with evidence: Aromatoleum evansii, Pseudomonas sp. Y2, Escherichia coli str. K-12 substr. MG1655, Pseudomonas putida, Pseudomonas knackmussii
Source: MetaCyc
The source copy stores no step order; order and directions below are inferred from shared metabolites.

Identifier: PWY-1361
Pathway class: Benzoyl-CoA Degradation
Expected taxonomic range: Bacteria
Key reactions: benzoyl-CoA 2,3-epoxidase

Steps:
1. benzoyl-CoA + NADPH + H+ + oxygen => 2,3-epoxy-2,3-dihydrobenzoyl-CoA + NADP+ + H2O (EC 1.14.13.208; RXN-2401)
   enzyme: benzoyl-CoA 2,3-epoxidase [Azoarcus evansii], encoded by boxA (Q9AIX6) + boxB (Q9AIX7); cofactors: a [4Fe-4S] iron-sulfur cluster, FAD
2. 2,3-epoxy-2,3-dihydrobenzoyl-CoA + 2 H2O => cis-3,4-dehydroadipyl-CoA semialdehyde + formate + H+ (EC 4.1.2.44; RXN-11054)
   enzyme: 2,3-epoxybenzoyl-CoA dihydrolase [Azoarcus evansii], encoded by boxC (Q84HH6)
3. cis-3,4-dehydroadipyl-CoA semialdehyde + NADP+ + H2O => cis-3,4-dehydroadipyl-CoA + NADPH + 2 H+ (EC 1.2.1.77; RXN-11053)
   enzyme: 3,4-dehydroadipyl-CoA semialdehyde dehydrogenase [Azoarcus evansii], encoded by boxD (Q84HH8)
4. cis-3,4-dehydroadipyl-CoA => trans-2,3-dehydroadipyl-coA (EC 5.3.3.-; RXN-2424)
   no enzyme is linked to this step in the database
5. trans-2,3-dehydroadipyl-coA + H2O <=> (3S)-hydroxyadipyl-CoA (EC 4.2.1.17; RXN-2425)
   enzyme: 2,3-dehydroadipyl-CoA hydratase [Pseudomonas sp. Y2], encoded by paaF (Q845K2)
6. (3S)-hydroxyadipyl-CoA + NAD+ <=> H+ + 3-oxoadipyl-CoA + NADH (EC 1.1.1.35; RXN0-2044)
   enzyme: 3-hydroxyadipyl-CoA dehydrogenase [Escherichia coli], encoded by paaH (b1395)
7. 3-oxoadipyl-CoA + coenzyme A <=> succinyl-CoA + acetyl-CoA (EC 2.3.1.174; RXN-3641)
   enzyme: β-ketoadipyl CoA thiolase, gene not recorded (protein β-ketoadipyl CoA thiolase subunit); inhibited by Cu2+, 5-chloro-4-oxopentanoate (uncompetitive), 2-chloro-3-oxoadipate (uncompetitive), 2-hydroxy-3-oxoadipate (uncompetitive), Zn2+, hydrogen cyanide
   enzyme: 3-oxoadipyl-CoA thiolase [Pseudomonas sp. Y2], encoded by paaJ (Q845J8)
   enzyme: β-ketoadipyl-CoA thiolase [Escherichia coli], encoded by paaJ (b1397); located in cytosol
   enzyme: succinyl-CoA:acetyl-CoA C-succinyltransferase [Pseudomonas putida], encoded by pcaF (Q51956)
   enzyme: beta-ketoadipyl-CoA thiolase [Pseudomonas knackmussii], encoded by pcaF

Genes (8): boxA, boxB, boxC, boxD, paaF, paaH, paaJ, pcaF
